pyrene
Fundulus heteroclitus, Comparative Toxicogenomics Database, MeSH C030984

Pyrene results in increased expression of mRNA:
- CYP1A (PMID 14967520)
- CYP1A1 (PMID 17962083)
